Organism: Homo sapiens
Source: miRTarBase
Content: experimentally tested microRNA to target interactions; genes are those of the organism named

Repressed targets with strong evidence (23):
- ABCB1 (ATP binding cassette subfamily B member 1): Luciferase reporter assay, qRT-PCR, Western blot; PMID 28411377
- AKT1 (AKT serine/threonine kinase 1): Luciferase reporter assay, qRT-PCR, Western blot (site GGUGAGUUGUUU, GGUGACAACAAA); PMID 27323412
- ATP7A (ATPase copper transporting alpha): GFP reporter assay, qRT-PCR, Western blot (site CUGGA-UUCACUAAAUUUGUUUGUUG, GGUUUUUGUUUGUUG); PMID 24038379
- BMI1 (BMI1 proto-oncogene, polycomb ring finger): Luciferase reporter assay, Microarray, qRT-PCR, Western blot (site aaGCAUUGGGCCAUAGUUUGUUa); Luciferase reporter assay, Western blot, Immunohistochemistry (site AUUUGGGGCCAUAGUUUGUUAAUCUCA, AUUUGGGGCCAUAGUUUCAAAAUCUCA); Luciferase reporter assay, qRT-PCR, Western blot (site GCAUUGGGCCAUAGUUUGUU); PMID 23105110, 26020378, 28628915
- CCL2 (C-C motif chemokine ligand 2): ELISA, qRT-PCR, Luciferase reporter assay, Western blot (site UGUUUGUU); PMID 25466836
- FOXC1 (forkhead box C1): GFP reporter assay, qRT-PCR, Western blot (site CCUCUUUUCUUUCUUUUUGUUG, UUGAACAUAUUCAUUGUUUGUUU); PMID 26198045
- HMGA2 (high mobility group AT-hook 2): Luciferase reporter assay, qRT-PCR, Western blot; PMID 28159956
- HSPA5 (heat shock protein family A (Hsp70) member 5): Luciferase reporter assay, qRT-PCR; PMID 28363780
- KDM5A (lysine demethylase 5A): Immunohistochemistry (IHC), Immunoprecipitaion (IP), Luciferase reporter assay, Western blotting; PMID 33087165
- KRT1 (keratin 1): Luciferase reporter assay, Western blotting, Immunoprecipitaion (IP), qRT-PCR, Flow cytometry; PMID 33675276
- MAT1A (methionine adenosyltransferase 1A): Luciferase reporter assay; PMID 23241961
- MEIS1 (Meis homeobox 1): Immunoblot, Immunohistochemistry, Luciferase reporter assay, Microarray, qRT-PCR, Western blot (site AATTATACTTTTTGTTGTGGATAAAC, AATTATACTTGGGTGGGTGGATAAAC); PMID 23132946
- MOB3B (MOB kinase activator 3B): Immunohistochemistry (IHC), Immunoprecipitaion (IP), Luciferase reporter assay, Western blotting; PMID 33087165
- MTA3 (metastasis associated 1 family member 3): Luciferase reporter assay, qRT-PCR, Western blot; PMID 24293376
- PBX3 (PBX homeobox 3): Immunoblot, Immunohistochemistry, Luciferase reporter assay, Microarray, qRT-PCR, Western blot (site ACTCACGCTGTAGTTTGTCTCTTTC, ACTCAAGATGGATGGGTGAGCTTTC); PMID 23132946
- PTP4A3 (protein tyrosine phosphatase 4A3): qRT-PCR, Western blot (site GGUCUCCUCUAGCCUGUUUGUUG); PMID 22469786
- RUNX3 (RUNX family transcription factor 3): LacZ reporter assay, Microarray, qRT-PCR, Western blot, Luciferase reporter assay (site UGCUUGGUGUUUGUU, 5'aucguuUGCUUGGUGUUUGUUu3'); PMID 26375442
- S100P (S100 calcium binding protein P): Luciferase reporter assay, Western blotting, qRT-PCR; PMID 33949774
- SMR3B (submaxillary gland androgen regulated protein 3B): qRT-PCR, Western blot; PMID 25475733
- SOX9 (SRY-box transcription factor 9): Luciferase reporter assay, Microarray, qRT-PCR, Western blot, safranin o staining/GAGs contents assay (site GUUUGUU); PMID 24654627
- SULT2A1 (sulfotransferase family 2A member 1): Luciferase reporter assay, Western blotting, qRT-PCR; PMID 31445882
- TBC1D9 (TBC1 domain family member 9): Luciferase reporter assay, qRT-PCR; PMID 24303078
- YTHDF2 (YTH N6-methyladenosine RNA binding protein F2): Immunoprecipitaion (IP), Luciferase reporter assay, qRT-PCR, Western blotting; PMID 33087165

Weak evidence from HITS-CLIP, PMID 19536157 (11):
IL15 MSANTD3-TMEFF1 NGDN PER2 SREBF1 TGFBR2 TMEFF1 UTP4 VGLL4 XRCC2 ZBTB8B

Weak evidence from HITS-CLIP, PMID 21572407 (1):
TTYH3

Weak evidence from HITS-CLIP, PMID 23313552 (11):
CDC73, CEMIP2, CNBP, HEXIM1, MARCKS, OCRL, SCIMP, TOP2A, TOR1AIP1, UHMK1, WASL

Weak evidence from HITS-CLIP, PMID 23824327 (25):
- CALHM5 (calcium homeostasis modulator family member 5)
- CDCA2 (cell division cycle associated 2)
- CRLS1 (cardiolipin synthase 1)
- CXCL5 (C-X-C motif chemokine ligand 5)
- EIF5A2 (eukaryotic translation initiation factor 5A2)
- HOXD12 (homeobox D12)
- LMAN1 (lectin, mannose binding 1)
- LRRC4 (leucine rich repeat containing 4)
- LYPLA1 (lysophospholipase 1)
- MRRF (mitochondrial ribosome recycling factor)
- MYADM (myeloid associated differentiation marker)
- PCNX1 (pecanex 1)
- RNF141 (ring finger protein 141)
- SIX3 (SIX homeobox 3)
- SNX24 (sorting nexin 24)
- SPNS1 (SPNS lysolipid transporter 1, lysophospholipid)
- STX4 (syntaxin 4)
- TNPO1 (transportin 1)
- TNPO2 (transportin 2)
- WTIP (WT1 interacting protein)
- ZBTB37 (zinc finger and BTB domain containing 37)
- ZNF324B (zinc finger protein 324B)
- ZNF431 (zinc finger protein 431)
- ZNF740 (zinc finger protein 740)
- ZZZ3 (zinc finger ZZ-type containing 3)

Weak evidence from HITS-CLIP, PMID 27418678 (3):
- ACTC1 (actin alpha cardiac muscle 1)
- MTMR9 (myotubularin related protein 9)
- PRRT2 (proline rich transmembrane protein 2)

Weak evidence from HITS-CLIP, PMID 28735896 (1):
- COPS7B (COP9 signalosome subunit 7B)

Weak evidence from PAR-CLIP, PMID 20371350 (21):
- ARPP19 (cAMP regulated phosphoprotein 19)
- BTF3L4 (basic transcription factor 3 like 4)
- CDC5L (cell division cycle 5 like)
- CEP19 (centrosomal protein 19)
- HSPA1B (heat shock protein family A (Hsp70) member 1B)
- KIAA1549L (KIAA1549 like)
- KLHL15 (kelch like family member 15)
- MIEF1 (mitochondrial elongation factor 1)
- MLEC (malectin)
- MLLT10 (MLLT10 histone lysine methyltransferase DOT1L cofactor)
- MOCS2 (molybdenum cofactor synthesis 2)
- MRPL35 (mitochondrial ribosomal protein L35)
- MTRNR2L1 (MT-RNR2 like 1 (pseudogene))
- PFDN2 (prefoldin subunit 2)
- PHF13 (PHD finger protein 13)
- SF1 (splicing factor 1)
- TMEM170B (transmembrane protein 170B)
- TXNIP (thioredoxin interacting protein)
- ZBTB18 (zinc finger and BTB domain containing 18)
- ZNF703 (zinc finger protein 703)
- ZNF724 (zinc finger protein 724)

Weak evidence from PAR-CLIP, PMID 21572407 (21):
AGO2, EMB, CDK1, SCO1, MOSMO, HOXC8, CBX4, SLC25A46, SC5D, TAB2, ADAMTS9, RNF138, RAB10, MFAP3, TIMM10, SMOC1, FNDC3B, PCMT1, LRP6, ACTA1, MPRIP

Weak evidence from PAR-CLIP, PMID 22012620 (20):
ACBD7 AREL1 CASP8 DNAJC21 GALNT8 HMBOX1 LDLR MTAP MTRNR2L10 MTRNR2L11 MTRNR2L3 MTRNR2L7 MYO10 NCAM2 PCDH1 PHLPP1 QSER1 SFT2D2 SIGLEC14 SREK1IP1

Weak evidence from PAR-CLIP, PMID 22100165 (2):
- SAMD8 (sterile alpha motif domain containing 8)
- ZNF354C (zinc finger protein 354C)

Weak evidence from PAR-CLIP, PMID 22291592 (1):
- TRIM67 (tripartite motif containing 67)

Weak evidence from PAR-CLIP, PMID 23446348 (11):
CASP16P, CRLF3, DDIT4, DLC1, HSP90AA1, NHLRC3, NPM3, NUP62, PNISR, PRNP, ZBTB47

Weak evidence from PAR-CLIP, PMID 23592263 (24):
- EIF5AL1 (eukaryotic translation initiation factor 5A like 1)
- ARL10 (ARF like GTPase 10)
- SDC2 (syndecan 2)
- TGIF1 (TGFB induced factor homeobox 1)
- RAB31 (RAB31, member RAS oncogene family)
- INHBA (inhibin subunit beta A)
- FGF2 (fibroblast growth factor 2)
- KPNA2 (karyopherin subunit alpha 2)
- RNF41 (ring finger protein 41)
- B4GALT1 (beta-1,4-galactosyltransferase 1)
- NCK2 (NCK adaptor protein 2)
- TMEM68 (transmembrane protein 68)
- ANKRD40 (ankyrin repeat domain 40)
- NDUFB6 (NADH:ubiquinone oxidoreductase subunit B6)
- KDM5B (lysine demethylase 5B)
- HMGN1 (high mobility group nucleosome binding domain 1)
- COL4A1 (collagen type IV alpha 1 chain)
- ZNF573 (zinc finger protein 573)
- ILRUN (inflammation and lipid regulator with UBA-like and NBR1-like domains)
- CD164 (CD164 molecule)
- VEGFA (vascular endothelial growth factor A)
- MCL1 (MCL1 apoptosis regulator, BCL2 family member)
- C5orf24 (chromosome 5 open reading frame 24)
- COIL (coilin)

Weak evidence from PAR-CLIP, PMID 24398324 (5):
- ZNF460 (zinc finger protein 460)
- TRIM37 (tripartite motif containing 37)
- UBE2Z (ubiquitin conjugating enzyme E2 Z)
- TP53INP1 (tumor protein p53 inducible nuclear protein 1)
- MED13 (mediator complex subunit 13)

Weak evidence from PAR-CLIP, PMID 26701625 (2):
- MAK (male germ cell associated kinase)
- C4orf46 (chromosome 4 open reading frame 46)

Weak evidence from PAR-CLIP, PMID 27292025 (8):
- CCDC141 (coiled-coil domain containing 141)
- CD9 (CD9 molecule)
- DGKB (diacylglycerol kinase beta)
- EEF2K (eukaryotic elongation factor 2 kinase)
- GEMIN6 (gem nuclear organelle associated protein 6)
- HNRNPC (heterogeneous nuclear ribonucleoprotein C)
- IL6R (interleukin 6 receptor)
- RFK (riboflavin kinase)

microRNA: hsa-miR-495-3p
